ACADVL (Very long-chain acyl-CoA dehydrogenase, mitochondrial, P49748), Homo sapiens

Lipid metabolism enzyme curated in SwissLipids (SLP:000001332). Curated reactions: 8.

- oxidized [electron-transfer flavoprotein] + H+ + hexadecanoyl-CoA => reduced [electron-transfer flavoprotein] + (2E)-hexadecenoyl-CoA [RHEA:43449]
- H+ + oxidized [electron-transfer flavoprotein] + octadecanoyl-CoA => reduced [electron-transfer flavoprotein] + (2E)-octadecenoyl-CoA [RHEA:47241]
- tetradecanoyl-CoA + oxidized [electron-transfer flavoprotein] + H+ => (2E)-tetradecenoyl-CoA + reduced [electron-transfer flavoprotein] [RHEA:47317]
- H+ + decanoyl-CoA + oxidized [electron-transfer flavoprotein] => reduced [electron-transfer flavoprotein] + (2E)-decenoyl-CoA [RHEA:48177]
- H+ + oxidized [electron-transfer flavoprotein] + dodecanoyl-CoA => reduced [electron-transfer flavoprotein] + (2E)-dodecenoyl-CoA [RHEA:47297]
- oxidized [electron-transfer flavoprotein] + eicosanoyl-CoA + H+ => reduced [electron-transfer flavoprotein] + (2E)-eicosenoyl-CoA [RHEA:47237]
- docosanoyl-CoA + oxidized [electron-transfer flavoprotein] + H+ => reduced [electron-transfer flavoprotein] + (2E)-docosenoyl-CoA [RHEA:47229]
- tetracosanoyl-CoA + oxidized [electron-transfer flavoprotein] + H+ => reduced [electron-transfer flavoprotein] + (2E)-tetracosenoyl-CoA [RHEA:47233]